Relations of Homo sapiens UFD1 in PhosphoSitePlus, through Pathway Commons

UFD1 has its phosphorylation controlled by PRKACA [PMID 21712546, 21857030, 23312004, 23749302, 25159151, 31477623].